Reaction: (1S,4S)-Dihydrocarvone <-> (3S,6S)-6-Isopropenyl-3-methyl-2-oxo-oxepanone (SABIO-RK)